phosphatidylinositol N-acetylglucosaminyltransferase subunit C
KEGG ortholog K03859
Symbol: PIGC, GPI2

Reactions catalysed
- UDP-N-acetyl-D-glucosamine + 1-Phosphatidyl-D-myo-inositol <=> UDP + G00143 (R05916)

Pathways
- Glycosylphosphatidylinositol (GPI)-anchor biosynthesis (map00563)
- Metabolic pathways (map01100)

Modules
- GPI-anchor biosynthesis, core oligosaccharide (M00065)

Diseases
- Autosomal recessive intellectual developmental disorder (H00768)
- Inherited glycosylphosphatidylinositol deficiencies (H01489)

Functional classification
- Glycosyltransferase reactions [br08203.html] > N-Acetylglucosaminyltransferase reactions

Genes in model organisms
- Homo sapiens (human): PIGC
- Mus musculus (house mouse): Pigc
- Drosophila melanogaster (fruit fly): PIG-C
- Caenorhabditis elegans (nematode): pigc-1
- Saccharomyces cerevisiae (budding yeast): GPI2
- Arabidopsis thaliana (thale cress): SETH1
- Rattus norvegicus (rat): Pigc
- Danio rerio (zebrafish): pigc
- Schizosaccharomyces pombe (fission yeast): gpi2
- Oryza sativa japonica (Japanese rice): 4330019

References
- Inoue N et al. PIG-C, one of the three human genes involved in the first step of glycosylphosphatidylinositol biosynthesis is a homologue of Saccharomyces cerevisiae GPI2. Biochem Biophys Res Commun 226:193-9 (1996) PMID:8806613
